Data on one enzyme class from the literature (BRENDA)
Reaction: ATP + (R)-pantoate + beta-Alanine = ADP + phosphate + (R)-pantothenate

Natural substrates and products:
- ATP + (R)-pantoate + beta-alanine -> ADP + phosphate + (R)-pantothenate (the enzyme is involved in the biosynthesis of pantothenate); Methanosarcina mazei, Methanosarcina mazei DSM 3647 [Ronconi 2008]

Substrates and products:
- ATP + (R)-pantoate + beta-alanine -> ADP + phosphate + (R)-pantothenate (purified enzyme shows no activity on its own, but the enzyme enables substantial synthesis of 4'-phosphopantothenate from beta-alanine, pantoate and ATP when coupled with Escherichia coli pantothenate kinase); Methanosarcina mazei, Methanosarcina mazei DSM 3647 [Ronconi 2008]

Inhibitors (-):
- (R)-pantothenate (strong product inhibition); Methanosarcina mazei [Ronconi 2008]

Specific activity:
- 0.14 µmol/min/mg (pH 8.0, 37°C); Methanosarcina mazei [Ronconi 2008]

Function:
- physiological function (the enzyme is involved in the biosynthesis of pantothenate); Methanosarcina mazei [Ronconi 2008]

Subunits:
- dimer (2 * 30000, SDS-PAGE); Methanosarcina mazei [Ronconi 2008]

Molecular weight:
- 30000 Da (2 * 30000, SDS-PAGE); Methanosarcina mazei [Ronconi 2008]
- 57000 Da (gel filtration); Methanosarcina mazei [Ronconi 2008]

pH optimum:
- 8 (assay at); Methanosarcina mazei [Ronconi 2008]

Temperature optimum:
- 37 °C (assay at); Methanosarcina mazei [Ronconi 2008]

Cloning:
- expression in Escherichia coli as a N-terminally His-tag fusion protein; Methanosarcina mazei [Ronconi 2008]

Enzyme: EC 6.3.2.44: pantoate-beta-alanine ligase (ADP-forming).
Class: Ligases > Forming carbon-nitrogen bonds > Acid—amino-acid ligases (peptide synthases)
Synonyms: MM2281, Pantothenate synthetase
BRENDA pathways: pantothenate biosynthesis
Protein:
- MM_2281 (Q8PUQ1); Methanosarcina mazei, Methanosarcina mazei DSM 3647 [Ronconi 2008]
Names used:
- MM2281 (locus name); Methanosarcina mazei [Ronconi 2008]
- Pantothenate synthetase (ambiguous); Methanosarcina mazei [Ronconi 2008]

References:
[Ronconi 2008] Ronconi, S.; Jonczyk, R.; Genschel, U. A novel isoform of pantothenate synthetase in the Archaea (2008), FEBS J., 275, 2754-2764.